# Anatomical Therapeutic Chemical (ATC) Classification (part 4 of 15)
KEGG BRITE hierarchy br08303

## C CARDIOVASCULAR SYSTEM
        D00331 Furosemide (JP19/USP/INN)
        D07999 Sodium furosemide
        D08001 Furosemide diolamine
      C03CA02 Bumetanide
        D00247 Bumetanide (JP19/USP/INN)
      C03CA03 Piretanide
        D01634 Piretanide (JAN/USAN/INN)
      C03CA04 Torasemide [DG:DG00273]
        D00382 Torsemide (USP)
        D08619 Torasemide sodium
    C03CB Sulfonamides and potassium in combination
      C03CB01 Furosemide and potassium
      C03CB02 Bumetanide and potassium
    C03CC Aryloxyacetic acid derivatives
      C03CC01 Etacrynic acid [DG:DG00274]
        D00313 Ethacrynic acid (USP)
        D04079 Ethacrynate sodium (USP)
      C03CC02 Tienilic acid
        D02386 Ticrynafen (USAN)
    C03CD Pyrazolone derivatives
      C03CD01 Muzolimine
        D05093 Muzolimine (USAN/INN)
    C03CX Other high-ceiling diuretics
      C03CX01 Etozolin
        D04111 Etozolin (USAN/INN)
  C03D ALDOSTERONE ANTAGONISTS AND OTHER POTASSIUM-SPARING AGENTS
    C03DA Aldosterone antagonists
      C03DA01 Spironolactone
        D00443 Spironolactone (JP19/USP/INN)
      C03DA02 Potassium canrenoate
        D01943 Canrenoate potassium (USAN)
      C03DA03 Canrenone
        D03363 Canrenone (USAN)
      C03DA04 Eplerenone
        D01115 Eplerenone (JP19/USAN/INN)
      C03DA05 Finerenone
        D10633 Finerenone (JAN/USAN/INN)
      C03DA54 Eplerenone and dapagliflozin
    C03DB Other potassium-sparing agents
      C03DB01 Amiloride [DG:DG00275]
        D07447 Amiloride (INN)
        D00649 Amiloride hydrochloride (USP)
      C03DB02 Triamterene
        D00386 Triamterene (JP19/USP/INN)
  C03E DIURETICS AND POTASSIUM-SPARING AGENTS IN COMBINATION
    C03EA Low-ceiling diuretics and potassium-sparing agents
      C03EA01 Hydrochlorothiazide and potassium-sparing agents
        D10269 Hydrochlorothiazide and triamterene
        D10270 Spironolactone and hydrochlorothiazide
        D10271 Amiloride hydrochloride and hydrochlorothiazide
      C03EA02 Trichlormethiazide and potassium-sparing agents
      C03EA03 Epitizide and potassium-sparing agents
      C03EA04 Altizide and potassium-sparing agents
      C03EA05 Mebutizide and potassium-sparing agents
      C03EA06 Chlortalidone and potassium-sparing agents
      C03EA07 Cyclopenthiazide and potassium-sparing agents
      C03EA12 Metolazone and potassium-sparing agents
      C03EA13 Bendroflumethiazide and potassium-sparing agents
      C03EA14 Butizide and potassium-sparing agents
    C03EB High-ceiling diuretics and potassium-sparing agents
      C03EB01 Furosemide and potassium-sparing agents
      C03EB02 Bumetanide and potassium-sparing agents
      C03EB03 Torasemide and potassium-sparing agents
  C03X OTHER DIURETICS
    C03XA Vasopressin antagonists
      C03XA01 Tolvaptan [DG:DG03074]
        D01213 Tolvaptan (JP19/USAN/INN)
        D11659 Tolvaptan sodium phosphate (JAN)
      C03XA02 Conivaptan [DG:DG00276]
        D07748 Conivaptan (INN)
        D01236 Conivaptan hydrochloride (JAN/USAN)
C04 PERIPHERAL VASODILATORS
  C04A PERIPHERAL VASODILATORS
    C04AA 2-amino-1-phenylethanol derivatives
      C04AA01 Isoxsuprine [DG:DG00277]
        D08092 Isoxsuprine (INN)
        D01748 Isoxsuprine hydrochloride (JP19/USP)
        D08093 Isoxsuprine lactate
      C04AA02 Buphenine [DG:DG00278]
        D07551 Buphenine (INN)
        D01543 Nylidrin hydrochloride (JAN)
      C04AA31 Bamethan [DG:DG00279]
        D07490 Bamethan (INN)
        D01673 Bamethan sulfate (JP19/USAN)
    C04AB Imidazoline derivatives
      C04AB01 Phentolamine [DG:DG00280]
        D08362 Phentolamine (INN)
        D00509 Phentolamine mesylate (USP)
      C04AB02 Tolazoline [DG:DG00281]
        D08614 Tolazoline (INN)
        D00997 Tolazoline hydrochloride (JAN/USP)
    C04AC Nicotinic acid and derivatives
      C04AC01 Nicotinic acid [DG:DG00282]
        D00049 Niacin (USP)
        D01419 Benzyl nicotinate (JAN)
        D04991 Methyl nicotinate (USAN)
      C04AC02 Nicotinyl alcohol (pyridylcarbinol)
        D05158 Nicotinyl alcohol (USAN)
      C04AC03 Inositol nicotinate
        D01813 Inositol niacinate (USAN)
      C04AC07 Ciclonicate
        D07173 Ciclonicate (INN)
    C04AD Purine derivatives
      C04AD01 Pentifylline
        D07174 Pentifylline (INN)
      C04AD02 Xantinol nicotinate
        D06334 Xanthinol niacinate (USAN)
      C04AD03 Pentoxifylline
        D00501 Pentoxifylline (JAN/USP/INN)
      C04AD04 Etofylline nicotinate
    C04AE Ergot alkaloids
      C04AE01 Ergoloid mesylates
        D02268 Ergoloid mesylates (USP)
      C04AE02 Nicergoline [DG:DG00283]
        D01290 Nicergoline (JP19/USAN/INN)
        D08271 Nicergoline tartrate
      C04AE04 Dihydroergocristine [DG:DG00284]
        D07834 Dihydroergocristine (BAN)
        D07833 Dihydroergocristine mesilate (BAN)
      C04AE51 Ergoloid mesylates, combinations
      C04AE54 Dihydroergocristine, combinations
    C04AF Enzymes
      C04AF01 Kallidinogenase
        D03330 Kallidinogenase (JP19/INN)
    C04AX Other peripheral vasodilators
      C04AX01 Cyclandelate
        D00286 Cyclandelate (JAN/USP/INN)
      C04AX02 Phenoxybenzamine [DG:DG00285]
        D08358 Phenoxybenzamine (INN)
        D00507 Phenoxybenzamine hydrochloride (USP)
      C04AX07 Vincamine [DG:DG00286]
        D08677 Vincamine (INN)
        D08678 Vincamine hydrochloride
      C04AX10 Moxisylyte [DG:DG00287]
        D08239 Moxisylyte (INN)
        D01571 Moxisylyte hydrochloride (JAN)
      C04AX11 Bencyclane [DG:DG00288]
        D07500 Bencyclane (INN)
        D01197 Bencyclane fumarate (JAN)
      C04AX17 Vinburnine
        D08676 Vinburnine (INN)
      C04AX19 Suloctidil
        D05967 Suloctidil (USAN/INN)
      C04AX20 Buflomedil [DG:DG00289]
        D07176 Buflomedil (INN)
        D07548 Buflomedil hydrochloride (JAN)
      C04AX21 Naftidrofuryl [DG:DG00290]
        D08244 Naftidrofuryl (INN)
        D05107 Nafronyl oxalate (USAN)
      C04AX23 Butalamine
        D07177 Butalamine (INN)
      C04AX24 Visnadine
        D08735 Visnadine (INN)
      C04AX26 Cetiedil [DG:DG00291]
        C13786 Cetiedil
        D03450 Cetiedil citrate (USAN)
      C04AX27 Cinepazide
        D01944 Cinepazide maleate (JAN)
      C04AX28 Ifenprodil [DG:DG00292]
        D08064 Ifenprodil (INN)
        D01445 Ifenprodil tartrate (JP19)
      C04AX30 Azapetine
        D07178 Azapetine (BAN)
      C04AX32 Fasudil [DG:DG00293]
        D07941 Fasudil (INN)
        D01840 Fasudil hydrochloride (JAN)
        D03115 Fasudil hydrochloride hydrate (JAN)
      C04AX33 Clazosentan [DG:DG03076]
        D11664 Clazosentan (USAN/INN)
        D07682 Clazosentan sodium (JAN/USAN)
C05 VASOPROTECTIVES
  C05A AGENTS FOR TREATMENT OF HEMORRHOIDS AND ANAL FISSURES FOR TOPICAL USE
    C05AA Corticosteroids
      C05AA01 Hydrocortisone [DG:DG00012]
        D00088 Hydrocortisone (JP19/USP/INN)
        D00165 Hydrocortisone acetate (JP19/USP)
        D00976 Hydrocortisone cypionate
        D00977 Hydrocortisone sodium phosphate (JP19/USP)
        D00978 Hydrocortisone sodium succinate (JP19/USP)
        D01442 Hydrocortisone succinate (JP19)
        D01619 Hydrocortisone butyrate (JP19/USP)
        D01886 Hydrocortisone probutate (USAN)
        D02288 Hydrocortisone valerate (USP)
        D04467 Hydrocortisone hemisuccinate (USP)
        D06876 Hydrocortisone aceponate (INN)
        D09796 Hydrocortisone caproate (JAN)
      C05AA04 Prednisolone [DG:DG00093]
        D00472 Prednisolone (JP19/USP/INN)
        D00980 Prednisolone acetate (JP19/USP/INN)
        D00981 Prednisolone sodium phosphate (JP19/USP)
        D00982 Prednisolone tebutate (JAN/USP)
        D01239 Prednisolone sodium succinate (JP19/USP)
        D01998 Prednisolone farnesylate (JAN)
        D02156 Prednisolone hemisuccinate (USP)
        D03301 Prednisolone valerate acetate (JAN)
        D08412 Prednisolone pivalate
        D08413 Prednisolone sodium metazoate (USAN)
        D08414 Prednisolone 21-(sodium tetrahydrophthalate)
        D08415 Prednisolone steaglate (BAN)
      C05AA05 Betamethasone [DG:DG00095]
        D00244 Betamethasone (JP19/USP/INN)
        D00972 Betamethasone sodium phosphate (JP19/USP)
        D01357 Betamethasone valerate (JP19/USP)
        D01402 Betamethasone acetate (JAN/USP)
        D01637 Betamethasone dipropionate (JP19/USP)
        D02032 Betamethasone butyrate propionate (JAN)
        D02286 Betamethasone benzoate (USP)
      C05AA06 Fluorometholone [DG:DG00294]
        D01367 Fluorometholone (JP19/USP/INN)
        D04221 Fluorometholone acetate (USP)
      C05AA08 Fluocortolone [DG:DG00295]
        D04218 Fluocortolone (USAN/INN)
        D04219 Fluocortolone caproate (USAN)
        D07973 Fluocortolone 21-pivalate
      C05AA09 Dexamethasone [DG:DG00011]
        D00292 Dexamethasone (JP19/USP/INN)
        D00975 Dexamethasone sodium phosphate (JAN/USP)
        D01510 Dexamethasone metasulfobenzoate sodium (JAN)
        D01615 Dexamethasone palmitate (JAN)
        D01632 Dexamethasone dipropionate (USAN)
        D01948 Dexamethasone valerate (JAN)
        D02174 Dexamethasone acetate (JAN/USP)
        D02591 Dexamethasone acefurate (USAN/INN)
        D02592 Dexamethasone beloxil (USAN)
        D07073 Dexamethasone cipecilate (JAN/INN)
        D07796 Dexamethasone 21-acetate
        D07797 Dexamethasone isonicotinate
        D07798 Dexamethasone sodium hemisulfate
        D07799 Dexamethasone 21-tebutate
        D07800 Dexamethasone 21-valerate
        D07801 Dexamethasone phenylpropionate
        D07802 Dexamethasone phosphate
      C05AA10 Fluocinolone acetonide
        D01825 Fluocinolone acetonide (JP19/USP/INN)
      C05AA11 Fluocinonide
        D00325 Fluocinonide (JP19/USP/INN)
      C05AA12 Triamcinolone [DG:DG00010]
        D00385 Triamcinolone (JP19/USP/INN)
        D00983 Triamcinolone acetonide (JP19/USP)
        D00984 Triamcinolone diacetate (JAN/USP)
        D00985 Triamcinolone hexacetonide (USP/INN)
        D06216 Triamcinolone acetonide sodium phosphate (USAN)
    C05AB Antibiotics
    C05AD Local anesthetics
      C05AD01 Lidocaine [DG:DG00196]
        D00358 Lidocaine (JP19/USP/INN)
        D02086 Lidocaine hydrochloride (JAN/USP)
        D08127 Lidocaine hydrochloride monohydrate
      C05AD02 Tetracaine [DG:DG00296]
        D00551 Tetracaine (USP/INN)
        D00741 Tetracaine hydrochloride (JP19/USP)
      C05AD03 Benzocaine
        D00552 Benzocaine (USP/INN)
      C05AD04 Cinchocaine [DG:DG00297]
        D00733 Dibucaine (USP)
        D02220 Dibucaine hydrochloride (JP19/USP)
      C05AD05 Procaine [DG:DG00298]
        D08422 Procaine (INN)
        D00740 Procaine hydrochloride (JP19/USP)
      C05AD06 Oxetacaine [DG:DG00299]
        D01152 Oxethazaine (JP19/USAN)
        D08311 Oxetacaine hydrochloride
      C05AD07 Pramocaine [DG:DG00300]
        D08407 Pramocaine (INN)
        D00739 Pramoxine hydrochloride (USP)
    C05AE Muscle relaxants
      C05AE01 Glyceryl trinitrate
        D00515 Nitroglycerin (JP19/USP)
      C05AE02 Isosorbide dinitrate
        D00516 Isosorbide dinitrate (JP19/USP/INN)
      C05AE03 Diltiazem [DG:DG00331]
        D07845 Diltiazem (INN)
        D00616 Diltiazem hydrochloride (JP19/USP)
        D03830 Diltiazem malate (USAN)
    C05AX Other agents for treatment of hemorrhoids and anal fissures for topical use
      C05AX01 Aluminium preparations
      C05AX02 Bismuth preparations, combinations
      C05AX03 Other preparations, combinations
      C05AX04 Zinc preparations
      C05AX05 Tribenoside
        D01095 Tribenoside (JAN/USAN/INN)
      C05AX06 Phenylephrine [DG:DG00215]
        D08365 Phenylephrine (INN)
        D00511 Phenylephrine hydrochloride (JP19/USP)
        D08366 Phenylephrine tartrate
        D08966 Phenylephrine bitartrate (USP)
  C05B ANTIVARICOSE THERAPY
    C05BA Heparins or heparinoids for topical use
      C05BA01 Organo-heparinoid
      C05BA02 Sodium apolate
        D04825 Lyapolate sodium (USAN)
      C05BA03 Heparin [DG:DG00150]
        D07510 Adomiparin (USAN)
        D02112 Heparin sodium (JP19/USP/INN)
        D04427 Heparin calcium (JP19)
      C05BA04 Pentosan polysulfate sodium
        D05428 Pentosan polysulfate sodium (USAN/INN)
      C05BA51 Heparinoid, combinations
      C05BA53 Heparin, combinations
    C05BB Sclerosing agents for local injection
      C05BB01 Monoethanolamine oleate
        D02276 Ethanolamine oleate (USAN)
      C05BB02 Polidocanol
        D01993 Polidocanol (JAN)
      C05BB03 Invert sugar
        D06532 Sugar, invert (USP)
      C05BB04 Sodium tetradecyl sulfate
        D06882 Sodium tetradecyl sulfate (INN)
      C05BB05 Phenol [DG:DG00301]
        D00033 Phenol (JP19/USP)
        D06534 Phenolated water (JP19)
      C05BB56 Glucose, combinations
    C05BX Other sclerosing agents
      C05BX01 Calcium dobesilate
        D07427 Calcium dobesilate (INN)
      C05BX51 Calcium dobesilate, combinations
  C05C CAPILLARY STABILIZING AGENTS
    C05CA Bioflavonoids
      C05CA01 Rutoside [DG:DG00302]
        D08499 Rutoside (INN)
        D00190 Rutin hydrate (JAN)
      C05CA02 Monoxerutin
        D07179 Monoxerutin (INN)
      C05CA03 Diosmin
        D07858 Diosmin (INN)
      C05CA04 Troxerutin
        D07180 Troxerutin (INN)
      C05CA05 Hidrosmin
      C05CA51 Rutoside, combinations
      C05CA53 Diosmin, combinations
      C05CA54 Troxerutin, combinations
    C05CX Other capillary stabilizing agents
      C05CX01 Tribenoside
        D01095 Tribenoside (JAN/USAN/INN)
      C05CX02 Naftazone
        D08243 Naftazone (INN)
      C05CX03 Hippocastani semen
        D08738 Rosskastanien extract
  C05X OTHER VASOPROTECTIVES
    C05XX Other vasoprotectives
      C05XX01 Beperminogene perplasmid
        D09839 Beperminogene perplasmid (JAN/INN)
C07 BETA BLOCKING AGENTS
  C07A BETA BLOCKING AGENTS
    C07AA Beta blocking agents, non-selective
      C07AA01 Alprenolol [DG:DG00303]
        D07156 Alprenolol (INN)
        D01182 Alprenolol hydrochloride (JP19/USAN)
      C07AA02 Oxprenolol [DG:DG00304]
        D08318 Oxprenolol (INN)
        D01806 Oxprenolol hydrochloride (JP19/USP)
      C07AA03 Pindolol
        D00513 Pindolol (JP19/USP/INN)
      C07AA05 Propranolol [DG:DG00305]
        D08443 Propranolol (INN)
        D00483 Propranolol hydrochloride (JP19/USP)
      C07AA06 Timolol [DG:DG00306]
        D08600 Timolol (INN)
        D00378 Timolol (USAN)
        D00603 Timolol maleate (JP19/USP)
      C07AA07 Sotalol [DG:DG00307]
        D08525 Sotalol (INN)
        D01026 Sotalol hydrochloride (JAN/USP)
      C07AA12 Nadolol
        D00432 Nadolol (JP19/USP/INN)
      C07AA14 Mepindolol
        D07181 Mepindolol (INN)
      C07AA15 Carteolol [DG:DG00308]
        D07624 Carteolol (INN)
        D00599 Carteolol hydrochloride (JP19/USP)
      C07AA16 Tertatolol [DG:DG00309]
        D07182 Tertatolol (INN)
        D08572 Tertatolol hydrochloride
      C07AA17 Bopindolol [DG:DG00310]
        D07537 Bopindolol (INN)
        D01794 Bopindolol malonate (JAN)
      C07AA19 Bupranolol [DG:DG00311]
        D07590 Bupranolol (INN)
        D01454 Bupranolol hydrochloride (JP19)
      C07AA23 Penbutolol [DG:DG00312]
        D08074 Penbutolol (INN)
        D00602 Penbutolol sulfate (JP19/USP)
      C07AA27 Cloranolol
        D07183 Cloranolol (INN)
    C07AB Beta blocking agents, selective
      C07AB01 Practolol
        D05587 Practolol (USAN)
      C07AB02 Metoprolol [DG:DG00313]
        D02358 Metoprolol (USAN/INN)
        D00601 Metoprolol tartrate (JP19/USP)
        D00635 Metoprolol succinate (USP)
        D05011 Metoprolol fumarate (USP)
      C07AB03 Atenolol
        D00235 Atenolol (JP19/USP/INN)
      C07AB04 Acebutolol [DG:DG00314]
        D02338 Acebutolol (USAN/INN)
        D00597 Acebutolol hydrochloride (JP19/USP)
      C07AB05 Betaxolol [DG:DG00315]
        D07526 Betaxolol (INN)
        D00598 Betaxolol hydrochloride (JP19/USP)
      C07AB06 Bevantolol
        D01369 Bevantolol hydrochloride (JAN/USAN)
      C07AB07 Bisoprolol [DG:DG00316]
        D02342 Bisoprolol (JAN/USAN/INN)
        D00634 Bisoprolol fumarate (JP19/USP)
      C07AB08 Celiprolol [DG:DG00317]
        D07660 Celiprolol (INN)
        D01741 Celiprolol hydrochloride (JAN/USAN)
      C07AB09 Esmolol [DG:DG00318]
        D07916 Esmolol (INN)
        D00644 Esmolol hydrochloride (JAN/USP)
      C07AB10 Epanolol
        D06646 Epanolol (USAN/INN)
      C07AB11 S-atenolol
        D01471 Esatenolol (JAN/INN)
      C07AB12 Nebivolol [DG:DG00319]
        D05127 Nebivolol (USAN/INN)
        D06622 Nebivolol hydrochloride (USAN)
      C07AB13 Talinolol
        D07184 Talinolol (INN)
      C07AB14 Landiolol [DG:DG03235]
        D01847 Landiolol hydrochloride (JAN/USAN)
        D12410 Landiolol (USAN/INN)
    C07AG Alpha and beta blocking agents
      C07AG01 Labetalol [DG:DG00320]
        D08106 Labetalol (INN)
        D00600 Labetalol hydrochloride (JP19/USP)
      C07AG02 Carvedilol [DG:DG00321]
        D00255 Carvedilol (JP19/USP/INN)
        D03415 Carvedilol phosphate (USAN)
  C07B BETA BLOCKING AGENTS AND THIAZIDES
    C07BA Beta blocking agents, non-selective, and thiazides
      C07BA02 Oxprenolol and thiazides
      C07BA05 Propranolol and thiazides
        D10274 Propranolol hydrochloride and hydrochlorothiazide
      C07BA06 Timolol and thiazides
      C07BA07 Sotalol and thiazides
      C07BA12 Nadolol and thiazides
        D10272 Nadolol and bendroflumethiazide
      C07BA68 Metipranolol and thiazides, combinations
    C07BB Beta blocking agents, selective, and thiazides
      C07BB02 Metoprolol and thiazides
        D10273 Metoprolol and hydrochlorothiazide
      C07BB03 Atenolol and thiazides
      C07BB04 Acebutolol and thiazides
      C07BB06 Bevantolol and thiazides
      C07BB07 Bisoprolol and thiazides
        D10275 Bisoprolol fumarate and hydrochlorothiazide
      C07BB12 Nebivolol and thiazides
      C07BB52 Metoprolol and thiazides, combinations
    C07BG Alpha and beta blocking agents and thiazides
      C07BG01 Labetalol and thiazides
  C07C BETA BLOCKING AGENTS AND OTHER DIURETICS
    C07CA Beta blocking agents, non-selective, and other diuretics
      C07CA02 Oxprenolol and other diuretics
      C07CA03 Pindolol and other diuretics
      C07CA17 Bopindolol and other diuretics
      C07CA23 Penbutolol and other diuretics
    C07CB Beta blocking agents, selective, and other diuretics
      C07CB02 Metoprolol and other diuretics
      C07CB03 Atenolol and other diuretics
        D10592 Atenolol and chlorthalidone
      C07CB53 Atenolol and other diuretics, combinations
    C07CG Alpha and beta blocking agents and other diuretics
      C07CG01 Labetalol and other diuretics
  C07D BETA BLOCKING AGENTS, THIAZIDES AND OTHER DIURETICS
    C07DA Beta blocking agents, non-selective, thiazides and other diuretics
      C07DA06 Timolol, thiazides and other diuretics
    C07DB Beta blocking agents, selective, thiazides and other diuretics
      C07DB01 Atenolol, thiazides and other diuretics
  C07E BETA BLOCKING AGENTS AND VASODILATORS
    C07EA Beta blocking agents, non-selective, and vasodilators
    C07EB Beta blocking agents, selective, and vasodilators
  C07F BETA BLOCKING AGENTS, OTHER COMBINATIONS
    C07FB Beta blocking agents and calcium channel blockers
      C07FB02 Metoprolol and felodipine
      C07FB03 Atenolol and nifedipine
      C07FB07 Bisoprolol and amlodipine
      C07FB12 Nebivolol and amlodipine
      C07FB13 Metoprolol and amlodipine
    C07FX Beta blocking agents, other combinations
      C07FX01 Propranolol and other combinations
      C07FX02 Sotalol and acetylsalicylic acid
      C07FX03 Metoprolol and acetylsalicylic acid
      C07FX04 Bisoprolol and acetylsalicylic acid
      C07FX05 Metoprolol and ivabradine
      C07FX06 Carvedilol and ivabradine
C08 CALCIUM CHANNEL BLOCKERS
  C08C SELECTIVE CALCIUM CHANNEL BLOCKERS WITH MAINLY VASCULAR EFFECTS
    C08CA Dihydropyridine derivatives [DG:DG01928]
      C08CA01 Amlodipine [DG:DG00322]
        D07450 Amlodipine (USP/INN)
        D00615 Amlodipine besylate (USP)
        D02914 Amlodipine maleate (USAN)
        D11881 Amlodipine benzoate
      C08CA02 Felodipine
        D00319 Felodipine (JP19/USP/INN)
      C08CA03 Isradipine
        D00349 Isradipine (USP/INN)
      C08CA04 Nicardipine [DG:DG00323]
        D08270 Nicardipine (INN)
        D00617 Nicardipine hydrochloride (JP19/USAN)
      C08CA05 Nifedipine
        D00437 Nifedipine (JP19/USP/INN)
      C08CA06 Nimodipine
        D00438 Nimodipine (USP/INN)
      C08CA07 Nisoldipine
        D00618 Nisoldipine (JAN/USAN/INN)
      C08CA08 Nitrendipine
        D00629 Nitrendipine (JP19/USAN/INN)
      C08CA09 Lacidipine
        D04657 Lacidipine (USAN/INN)
      C08CA10 Nilvadipine
        D01908 Nilvadipine (JP19/USAN/INN)
      C08CA11 Manidipine [DG:DG00324]
        D08155 Manidipine (INN)
        D01553 Manidipine hydrochloride (JP19)
      C08CA12 Barnidipine [DG:DG00325]
        D07494 Barnidipine (INN)
        D01104 Barnidipine hydrochloride (JAN)
      C08CA13 Lercanidipine [DG:DG00326]
        D08111 Lercanidipine (INN)
        D01849 Lercanidipine hydrochloride (JAN/USAN)
      C08CA14 Cilnidipine
        D01173 Cilnidipine (JP19/INN)
      C08CA15 Benidipine [DG:DG00327]
        D07509 Benidipine (INN)
        D02045 Benidipine hydrochloride (JP19)
      C08CA16 Clevidipine
        D08892 Clevidipine (USAN/INN)
      C08CA17 Levamlodipine [DG:DG03091]
        D08941 Levamlodipine malate (USAN)
        D11723 Levamlodipine maleate (USAN)
      C08CA51 Amlodipine and celecoxib
        D11705 Amlodipine and celecoxib
      C08CA55 Nifedipine, combinations
    C08CX Other selective calcium channel blockers with mainly vascular effects
      C08CX01 Mibefradil [DG:DG00328]
        D08217 Mibefradil (INN)
        D05024 Mibefradil dihydrochloride (USAN)
  C08D SELECTIVE CALCIUM CHANNEL BLOCKERS WITH DIRECT CARDIAC EFFECTS
    C08DA Phenylalkylamine derivatives
      C08DA01 Verapamil [DG:DG00329]
        D02356 Verapamil (USAN/INN)
        D00619 Verapamil hydrochloride (JP19/USP)
      C08DA02 Gallopamil [DG:DG00330]
        D08009 Gallopamil (INN)
        D01969 Gallopamil hydrochloride (JAN)
      C08DA03 Etripamil
        D10932 Etripamil (USAN/INN)
      C08DA51 Verapamil, combinations
    C08DB Benzothiazepine derivatives
      C08DB01 Diltiazem [DG:DG00331]
        D07845 Diltiazem (INN)
        D00616 Diltiazem hydrochloride (JP19/USP)
        D03830 Diltiazem malate (USAN)
  C08E NON-SELECTIVE CALCIUM CHANNEL BLOCKERS
    C08EA Phenylalkylamine derivatives
      C08EA01 Fendiline [DG:DG00332]
        D07185 Fendiline (INN)
        D07943 Fendiline hydrochloride
      C08EA02 Bepridil [DG:DG00333]
        D07520 Bepridil (INN)
        D00631 Bepridil hydrochloride (USAN)
    C08EX Other non-selective calcium channel blockers
      C08EX01 Lidoflazine
        D04733 Lidoflazine (USAN/INN)
      C08EX02 Perhexiline [DG:DG00334]
        D08340 Perhexiline (INN)
        D05442 Perhexiline maleate (USAN)
  C08G CALCIUM CHANNEL BLOCKERS AND DIURETICS
    C08GA Calcium channel blockers and diuretics
      C08GA01 Nifedipine and diuretics
      C08GA02 Amlodipine and diuretics
C09 AGENTS ACTING ON THE RENIN-ANGIOTENSIN SYSTEM
  C09A ACE INHIBITORS, PLAIN
    C09AA ACE inhibitors, plain [DG:DG01501]
      C09AA01 Captopril
        D00251 Captopril (JP19/USP/INN)
      C09AA02 Enalapril [DG:DG00335]
        D07892 Enalapril (INN)
        D00621 Enalapril maleate (JP19/USP)
      C09AA03 Lisinopril [DG:DG00336]
        D08131 Lisinopril (INN)
        D00362 Lisinopril (USP)
      C09AA04 Perindopril [DG:DG00337]
        D03753 Perindopril (USAN/INN)
        D00624 Perindopril erbumine (JAN/USP)
        D11580 Perindopril arginine
      C09AA05 Ramipril
        D00421 Ramipril (USP/INN)
      C09AA06 Quinapril [DG:DG00338]
        D03752 Quinapril (INN)
        D00459 Quinapril hydrochloride (JP19/USP)
      C09AA07 Benazepril [DG:DG00339]
        D07499 Benazepril (INN)
        D00620 Benazepril hydrochloride (JAN/USP)
      C09AA08 Cilazapril [DG:DG00340]
        D07699 Cilazapril (INN)
        D01069 Cilazapril (USAN)
      C09AA09 Fosinopril [DG:DG00341]
        D07992 Fosinopril (INN)
        D00622 Fosinopril sodium (USP)
      C09AA10 Trandolapril
        D00383 Trandolapril (JAN/USP/INN)
      C09AA11 Spirapril [DG:DG00342]
        D08529 Spirapril (INN)
        D03765 Spirapril hydrochloride (USAN)
      C09AA12 Delapril [DG:DG00343]
        D07781 Delapril (INN)
        D01667 Delapril hydrochloride (JAN/USAN)
      C09AA13 Moexipril [DG:DG00344]
        D08225 Moexipril (INN)
        D00623 Moexipril hydrochloride (USP)
      C09AA14 Temocapril [DG:DG00345]
        D08566 Temocapril (INN)
        D01119 Temocapril hydrochloride (JP19/USAN)
      C09AA15 Zofenopril [DG:DG00346]
        D08688 Zofenopril (INN)
        D03767 Zofenopril calcium (USAN)
      C09AA16 Imidapril [DG:DG00347]
        D08068 Imidapril (INN)
        D01549 Imidapril hydrochloride (JP19)
  C09B ACE INHIBITORS, COMBINATIONS
    C09BA ACE inhibitors and diuretics
      C09BA01 Captopril and diuretics
        D10276 Captopril and hydrochlorothiazide
      C09BA02 Enalapril and diuretics
        D10277 Enalapril maleate and hydrochlorothiazide
      C09BA03 Lisinopril and diuretics
        D10268 Hydrochlorothiazide and lisinopril
      C09BA04 Perindopril and diuretics
      C09BA05 Ramipril and diuretics
      C09BA06 Quinapril and diuretics
        D10278 Quinapril hydrochloride and hydrochlorothiazide
      C09BA07 Benazepril and diuretics
        D10279 Benazepril hydrochloride and hydrochlorothiazide
      C09BA08 Cilazapril and diuretics
      C09BA09 Fosinopril and diuretics
        D10280 Fosinopril and hydrochlorothiazide
      C09BA12 Delapril and diuretics
      C09BA13 Moexipril and diuretics
        D10281 Moexipril hydrochloride and hydrochlorothiazide
      C09BA15 Zofenopril and diuretics
    C09BB ACE inhibitors and calcium channel blockers
      C09BB02 Enalapril and lercanidipine
      C09BB03 Lisinopril and amlodipine
      C09BB04 Perindopril and amlodipine
        D11581 Perindopril and amlodipine
      C09BB05 Ramipril and felodipine
      C09BB06 Enalapril and nitrendipine
      C09BB07 Ramipril and amlodipine
      C09BB10 Trandolapril and verapamil
        D10282 Trandolapril and verapamil hydrochloride
      C09BB12 Delapril and manidipine
      C09BB13 Benazepril and amlodipine
        D11069 Amlodipine and benazepril
      C09BB14 Zofenopril and amlodipine
    C09BX ACE inhibitors, other combinations
      C09BX01 Perindopril, amlodipine and indapamide
      C09BX02 Perindopril and bisoprolol
      C09BX03 Ramipril, amlodipine and hydrochlorothiazide
      C09BX04 Perindopril, bisoprolol and amlodipine
      C09BX05 Ramipril and bisoprolol
      C09BX06 Perindopril, bisoprolol, amlodipine and indapamide
      C09BX07 Zofenopril and nebivolol
  C09C ANGIOTENSIN II RECEPTOR BLOCKERS (ARBs), PLAIN
    C09CA Angiotensin II receptor blockers (ARBs), plain [DG:DG01495]
      C09CA01 Losartan [DG:DG00348]
        D08146 Losartan (INN)
        D00357 Losartan potassium (JP19/USP)
      C09CA02 Eprosartan [DG:DG00349]
        D04040 Eprosartan (USAN/INN)
        D02082 Eprosartan mesylate (USAN)
      C09CA03 Valsartan
        D00400 Valsartan (JP19/USP/INN)
      C09CA04 Irbesartan
        D00523 Irbesartan (JP19/USP/INN)
      C09CA05 Tasosartan
        D06010 Tasosartan (USAN/INN)
      C09CA06 Candesartan [DG:DG00350]
        D00522 Candesartan (USAN/INN)
        D00626 Candesartan cilexetil (JP19/USP)
      C09CA07 Telmisartan
        D00627 Telmisartan (JP19/USP/INN)
      C09CA08 Olmesartan medoxomil
        D01204 Olmesartan medoxomil (JP19/USP)
      C09CA09 Azilsartan medoxomil [DG:DG00351]
        D08067 Azilsartan medoxomil (USAN)
        D08865 Azilsartan kamedoxomil (USAN)
      C09CA10 Fimasartan
        D10556 Fimasartan (INN)
  C09D ANGIOTENSIN II RECEPTOR BLOCKERS (ARBs), COMBINATIONS
    C09DA Angiotensin II receptor blockers (ARBs) and diuretics
      C09DA01 Losartan and diuretics
        D07895 Losartan potassium and hydrochlorothiazide (JP19)
      C09DA02 Eprosartan and diuretics
        D10283 Eprosartan mesylate and hydrochlorothiazide
      C09DA03 Valsartan and diuretics
        D09197 Valsartan and hydrochlorothiazide (JP19)
      C09DA04 Irbesartan and diuretics
        D10249 Irbesartan and hydrochlorothiazide
        D10480 Irbesartan and trichlormethiazide
      C09DA06 Candesartan and diuretics
        D09196 Candesartan cilexetil and hydrochlorothiazide (JP19)
      C09DA07 Telmisartan and diuretics
        D09219 Telmisartan and hydrochlorothiazide (JP19)
      C09DA08 Olmesartan medoxomil and diuretics
        D10284 Olmesartan medoxomil and hydrochlorothiazide
      C09DA09 Azilsartan medoxomil and diuretics
        D10589 Azilsartan medoxomil and chlorthalidone
      C09DA10 Fimasartan and diuretics
    C09DB Angiotensin II receptor blockers (ARBs) and calcium channel blockers
      C09DB01 Valsartan and amlodipine
        D09745 Valsartan and amlodipine besilate
      C09DB02 Olmesartan medoxomil and amlodipine
        D10285 Amlodipine besylate and olmesartan medoxomil
      C09DB04 Telmisartan and amlodipine
        D09743 Telmisartan and amlodipine besilate (JP19)
      C09DB05 Irbesartan and amlodipine
        D10243 Irbesartan and amlodipine besilate (JP19)
      C09DB06 Losartan and amlodipine
      C09DB07 Candesartan and amlodipine
        D07569 Candesartan cilexetil and anmlodipine besylate (JP19)
      C09DB08 Valsartan and lercanidipine
      C09DB09 Fimasartan and amlodipine
    C09DX Angiotensin II receptor blockers (ARBs), other combinations
      C09DX01 Valsartan, amlodipine and hydrochlorothiazide
        D10286 Amlodipine, valsartan and hydrochlorothiazide
      C09DX02 Valsartan and aliskiren
        D10287 Aliskiren hemifumarate and valsartan
      C09DX03 Olmesartan medoxomil, amlodipine and hydrochlorothiazide
        D10288 Olmesartan medoxomil, amlodipine besylate and hydrochlorothiazide
      C09DX04 Valsartan and sacubitril
        D10226 Sacubitril valsartan sodium hydrate (JAN)
      C09DX05 Valsartan and nebivolol
        D11388 Nebivolol and valsartan
      C09DX06 Candesartan, amlodipine and hydrochlorothiazide
      C09DX07 Irbesartan, amlodipine and hydrochlorothiazide
      C09DX08 Telmisartan, amlodipine and hydrochlorothiazide
        D10805 Telmisartan, amlodipine and hydrochlorothiazide
      C09DX09 Candesartan, amlodipine and indapamide
  C09X OTHER AGENTS ACTING ON THE RENIN-ANGIOTENSIN SYSTEM
    C09XA Renin-inhibitors
      C09XA01 Remikiren
        D09038 Remikiren (INN)
      C09XA02 Aliskiren [DG:DG00352]
        D03208 Aliskiren (USAN/INN)
        D06412 Aliskiren fumarate (JAN/USAN)
      C09XA52 Aliskiren and hydrochlorothiazide
        D10289 Aliskiren hemifumarate and hydrochlorothiazide
      C09XA53 Aliskiren and amlodipine
        D10290 Aliskiren and amlodipine
      C09XA54 Aliskiren, amlodipine and hydrochlorothiazide
        D10291 Aliskiren hemifumarate, amlodipine besylate and hydrochlorothiazide
    C09XX Other agents acting on the renin-angiotensin system
      C09XX01 Sparsentan
        D11776 Sparsentan (JAN/USAN/INN)
C10 LIPID MODIFYING AGENTS
  C10A LIPID MODIFYING AGENTS, PLAIN
    C10AA HMG CoA reductase inhibitors [DG:DG01660]
      C10AA01 Simvastatin
        D00434 Simvastatin (JP19/USP/INN)
      C10AA02 Lovastatin
        D00359 Lovastatin (USP/INN)
      C10AA03 Pravastatin [DG:DG00353]
        D08410 Pravastatin (INN)
        D00893 Pravastatin sodium (JP19/USP)
      C10AA04 Fluvastatin [DG:DG00354]
        D07983 Fluvastatin (INN)
        D00892 Fluvastatin sodium (JAN/USP)
      C10AA05 Atorvastatin [DG:DG00355]
        D07474 Atorvastatin (INN)
        D00887 Atorvastatin calcium anhydorous
        D02258 Atorvastatin calcium (USP)
        D11095 Atorvastatin calcium propylene glycol solvate
      C10AA06 Cerivastatin [DG:DG00356]
        D07661 Cerivastatin (INN)
        D00889 Cerivastatin sodium (JAN/USAN)
      C10AA07 Rosuvastatin [DG:DG00357]
        D08492 Rosuvastatin (INN)
        D01915 Rosuvastatin calcium (JP19/USP)
      C10AA08 Pitavastatin [DG:DG01838]
        D01862 Pitavastatin calcium (JAN)
        D10568 Pitavastatin calcium hydrate (JP19)
        D11092 Pitavastatin magnesium
    C10AB Fibrates
      C10AB01 Clofibrate [DG:DG00358]
        D00279 Clofibrate (JP19/USP/INN)
        D01208 Aluminum clofibrate (JAN/INN)
        D07724 Magnesium clofibrate (INN)
      C10AB02 Bezafibrate
        D01366 Bezafibrate (JP19/USAN/INN)
      C10AB03 Aluminium clofibrate
        D01208 Aluminum clofibrate (JAN/INN)
      C10AB04 Gemfibrozil
        D00334 Gemfibrozil (JAN/USP/INN)
      C10AB05 Fenofibrate
        D00565 Fenofibrate (JP19/USP/INN)
      C10AB06 Simfibrate
        D01212 Simfibrate (JAN/INN)
      C10AB07 Ronifibrate
        D07186 Ronifibrate (INN)
      C10AB08 Ciprofibrate
        D03521 Ciprofibrate (USAN/INN)
      C10AB09 Etofibrate
        D07187 Etofibrate (INN)
      C10AB10 Clofibride
        D07188 Clofibride (INN)
      C10AB11 Choline fenofibrate
        D08890 Choline fenofibrate (USAN/INN)
      C10AB12 Pemafibrate
        D10711 Pemafibrate (JAN)
    C10AC Bile acid sequestrants
      C10AC01 Colestyramine
        D02690 Cholestyramine resin (USP)
      C10AC02 Colestipol [DG:DG00359]
        C06925 Colestipol
        D07771 Colestipol (INN)
        D02113 Colestipol hydrochloride (USP)
      C10AC03 Colextran [DG:DG00360]
        D07744 Colextran (INN)
        D07745 Colextran hydrochloride
      C10AC04 Colesevelam [DG:DG00361]
        D07743 Colesevelam (INN)
        D03582 Colesevelam hydrochloride (USAN)
    C10AD Nicotinic acid and derivatives
      C10AD01 Niceritrol
        D01754 Niceritrol (JP19/INN)
      C10AD02 Nicotinic acid [DG:DG00282]
        D00049 Niacin (USP)
        D01419 Benzyl nicotinate (JAN)
        D04991 Methyl nicotinate (USAN)
      C10AD03 Nicofuranose
        D07189 Nicofuranose (INN)
      C10AD04 Aluminium nicotinate
      C10AD05 Nicotinyl alcohol (pyridylcarbinol)
        D05158 Nicotinyl alcohol (USAN)
      C10AD06 Acipimox
        D07190 Acipimox (INN/BAN)
      C10AD52 Nicotinic acid, combinations
    C10AX Other lipid modifying agents
      C10AX01 Dextrothyroxine
        D03750 Dextrothyroxine sodium (USAN)
      C10AX02 Probucol
        D00476 Probucol (JP19/USP/INN)
      C10AX03 Tiadenol
        D07191 Tiadenol (INN)
      C10AX05 Meglutol
        D04897 Meglutol (USAN/INN)
      C10AX06 Omega-3-triglycerides incl. other esters and acids
        D05255 Omega-3-acid ethyl esters (USP)
      C10AX07 Magnesium pyridoxal 5-phosphate glutamate
      C10AX08 Policosanol
        D08398 Policosanol
      C10AX09 Ezetimibe
        D01966 Ezetimibe (JAN/USP/INN)
      C10AX10 Alipogene tiparvovec
        D10843 Alipogene tiparvovec (INN)
      C10AX11 Mipomersen
        D08946 Mipomersen sodium (USAN)
      C10AX12 Lomitapide [DG:DG00362]
        D09637 Lomitapide (USAN/INN)
        D09638 Lomitapide mesylate (USAN)
      C10AX13 Evolocumab
        D10557 Evolocumab (USAN/INN)
      C10AX14 Alirocumab
        D10335 Alirocumab (USAN)
      C10AX15 Bempedoic acid
        D10691 Bempedoic acid (JAN/USAN/INN)
      C10AX16 Inclisiran [DG:DG03216]
        D11931 Inclisiran (USAN/INN)
        D12293 Inclisiran sodium (JAN)
      C10AX17 Evinacumab
        D11753 Evinacumab (USAN/INN)
      C10AX18 Volanesorsen [DG:DG03070]
        D11648 Volanesorsen (USAN/INN)
        D11650 Volanesorsen sodium (USAN)
      C10AX19 Lerodalcibep
        D13095 Lerodalcibep (USAN/INN)
  C10B LIPID MODIFYING AGENTS, COMBINATIONS
    C10BA Combinations of various lipid modifying agents
      C10BA01 Lovastatin and nicotinic acid
        D10292 Niacin and lovastatin
      C10BA02 Simvastatin and ezetimibe
        D10257 Ezetimibe and simvastatin
      C10BA03 Pravastatin and fenofibrate
        D10855 Fenofibrate and pravastatin
      C10BA04 Simvastatin and fenofibrate
        D10857 Fenofibrate and simvastatin
      C10BA05 Atorvastatin and ezetimibe
        D10385 Ezetimibe and atorvastatin
      C10BA06 Rosuvastatin and ezetimibe
      C10BA07 Rosuvastatin and omega-3 fatty acids
      C10BA08 Atorvastatin and omega-3 fatty acids
      C10BA09 Rosuvastatin and fenofibrate
      C10BA10 Bempedoic acid and ezetimibe
        D11794 Bempedoic acid and ezetimibe
      C10BA11 Pravastatin and ezetimibe
      C10BA12 Pravastatin, ezetimibe and fenofibrate
      C10BA13 Pitavastatin and ezetimibe
        D12438 Pitavastatin calcium and ezetimibe
      C10BA14 Pitavastatin and fenofibrate
      C10BA15 Rosuvastatin, ezetimibe and fenofibrate
      C10BA16 Atorvastatin and fenofibrate
    C10BX Lipid modifying agents in combination with other drugs
      C10BX01 Simvastatin and acetylsalicylic acid
      C10BX02 Pravastatin and acetylsalicylic acid
      C10BX03 Atorvastatin and amlodipine
        D08488 Amlodipine besilate and atorvastatin calcium
      C10BX04 Simvastatin, acetylsalicylic acid and ramipril
      C10BX05 Rosuvastatin and acetylsalicylic acid
      C10BX06 Atorvastatin, acetylsalicylic acid and ramipril
      C10BX07 Rosuvastatin, amlodipine and lisinopril
      C10BX08 Atorvastatin and acetylsalicylic acid
      C10BX09 Rosuvastatin and amlodipine
      C10BX10 Rosuvastatin and valsartan
      C10BX11 Atorvastatin, amlodipine and perindopril
      C10BX12 Atorvastatin, acetylsalicylic acid and perindopril
      C10BX13 Rosuvastatin, perindopril and indapamide
      C10BX14 Rosuvastatin, amlodipine and perindopril
      C10BX15 Atorvastatin and perindopril
      C10BX16 Rosuvastatin and fimasartan
      C10BX17 Rosuvastatin and ramipril
      C10BX18 Atorvastatin, amlodipine and ramipril
      C10BX19 Atorvastatin, amlodipine and candesartan
      C10BX20 Rosuvastatin and telmisartan
      C10BX21 Rosuvastatin and perindopril
      C10BX22 Rosuvastatin and nebivolol
      C10BX23 Rosuvastatin, amlodipine and ramipril
      C10BX24 Rosuvastatin, amlodipine and telmisartan

## D DERMATOLOGICALS
D01 ANTIFUNGALS FOR DERMATOLOGICAL USE
  D01A ANTIFUNGALS FOR TOPICAL USE
    D01AA Antibiotics
      D01AA01 Nystatin
        D00202 Nystatin (JP19/USP/INN)
      D01AA02 Natamycin
        D00884 Natamycin (USP/INN)
      D01AA03 Hachimycin
        D02143 Trichomycin (JP19)
      D01AA04 Pecilocin
        D01458 Variotin (JAN)
      D01AA06 Mepartricin
        D04921 Mepartricin (USAN/INN)
      D01AA07 Pyrrolnitrin
        D01094 Pyrrolnitrin (JP19/USAN/INN)
      D01AA08 Griseofulvin
        D00209 Griseofulvin (JAN/USP/INN)
      D01AA20 Antibiotics in combination with corticosteroids
    D01AC Imidazole and triazole derivatives
      D01AC01 Clotrimazole
        D00282 Clotrimazole (JP19/USP/INN)
      D01AC02 Miconazole [DG:DG00004]
        D00416 Miconazole (JP19/USP/INN)
        D00882 Miconazole nitrate (JP19/USP)
      D01AC03 Econazole [DG:DG00363]
        D03936 Econazole (USAN/INN)
        D00881 Econazole nitrate (JAN/USP)
      D01AC04 Chlormidazole [DG:DG00364]
        D02557 Chlormidazole (INN)
        D07676 Chlormidazole hydrochloride
      D01AC05 Isoconazole [DG:DG00365]
        D04624 Isoconazole (USAN/INN)
        D01480 Isoconazole nitrate (JAN)
      D01AC06 Tiabendazole
        D00372 Thiabendazole (USP)
      D01AC07 Tioconazole
        D00890 Tioconazole (JAN/USP/INN)
      D01AC08 Ketoconazole
        D00351 Ketoconazole (JP19/USP)
      D01AC09 Sulconazole [DG:DG00366]
        D08535 Sulconazole (INN)
        D00886 Sulconazole nitrate (JAN/USP)
      D01AC10 Bifonazole
        D01775 Bifonazole (JP19/USAN/INN)
      D01AC11 Oxiconazole [DG:DG00367]
        D08313 Oxiconazole (INN)
        D00885 Oxiconazole nitrate (JAN/USAN)
      D01AC12 Fenticonazole [DG:DG00368]
        D02582 Fenticonazole (INN)
        D02583 Fenticonazole nitrate (USAN)
      D01AC13 Omoconazole [DG:DG00369]
        D08296 Omoconazole (INN)
        D01664 Omoconazole nitrate (JAN/USAN)
      D01AC14 Sertaconazole [DG:DG00370]
        D06883 Sertaconazole (INN)
        D08510 Sertaconazole nitrate
      D01AC15 Fluconazole [DG:DG00371]
        D00322 Fluconazole (JP19/USP/INN)
